A biosynthetic gene cluster
Organism: Streptomyces curacoi (NCBI taxon 146536)
Biosynthetic class: ribosomal, RiPP
Locus: NZ_KQ947987.1, positions 235088-246792
Annotation: completeness unknown, quality questionable.

Genes, in cluster order
- AQI70_RS14560 (WP_062148863.1; 138 aa, + strand): helix-turn-helix domain-containing protein. predicted role: regulatory
- AQI70_RS14565 (WP_062148866.1; 409 aa, - strand): serine hydrolase domain-containing protein. predicted role: biosynthetic, additional; EC 3.1.1.103
- AQI70_RS14570 (166 aa, - strand): hypothetical protein
- AQI70_RS37415 (WP_062148869.1; 465 aa, - strand): SagB family peptide dehydrogenase. predicted role: biosynthetic; domains PF00881
- AQI70_RS14580 (WP_062148872.1; 362 aa, - strand): hypothetical protein
- AQI70_RS14585 (WP_062148875.1; 287 aa, - strand): hypothetical protein
- AQI70_RS14590 (WP_062148878.1; 261 aa, - strand): hypothetical protein
- AQI70_RS14595 (WP_062148882.1; 469 aa, - strand): cytochrome P450. predicted role: biosynthetic, additional; domains p450
- AQI70_RS14600 (WP_159042661.1; 466 aa, - strand): YcaO-like family protein. predicted role: biosynthetic; domains YcaO
- AQI70_RS38515 (WP_107116988.1; 44 aa, - strand): YM-216391 family RiPP peptide
- AQI70_RS14605 (WP_244181632.1; 275 aa, - strand): cupin domain-containing protein

References: PMID 30310179

This cluster makes curacozole (MIBiG BGC0002013).

Compounds
- curacozole: bioactivity: cytotoxic